EC 5.4.99.3: 2-acetolactate mutase (BRENDA)
Reaction: 2-acetolactate = 3-Hydroxy-3-methyl-2-oxobutanoate
Class: Isomerases > Intramolecular transferases > Transferring other groups
Synonyms: Mutase, acetolactate, Acetolactate mutase, Acetohydroxy acid isomerase, 2-acetolactate mutase
KEGG pathways: Biosynthesis of secondary metabolites; Valine, leucine and isoleucine biosynthesis

Protein:
- H37Rv; Mycobacterium tuberculosis, Mycobacterium tuberculosis H37Rv [Allaudeen 1968]

Natural substrates and products:
- 2-Acetolactate -> ? (enzyme of Ile-Val biosynthesis); Mycobacterium tuberculosis, Mycobacterium tuberculosis H37Rv [Allaudeen 1968]

Substrates and products:
- 2-aceto-2-hydroxybutanoate -> 3-hydroxy-3-methyl-2-oxopentanoate; Mycobacterium tuberculosis, Mycobacterium tuberculosis H37Rv [Allaudeen 1968]
- 2-Acetolactate -> 3-Hydroxy-3-methyl-2-oxobutanoate; Mycobacterium tuberculosis, Mycobacterium tuberculosis H37Rv [Allaudeen 1968]

Activators (+):
- ascorbic acid (required, D-ascorbate shows 80% of L-ascorbate in enhancing the reaction, cannot be replaced by other reducing agents); Mycobacterium tuberculosis [Allaudeen 1968]

KM:
- 2.4 mM for 2-acetolactate; Mycobacterium tuberculosis [Allaudeen 1968]

pH optimum:
- 7.5; Mycobacterium tuberculosis [Allaudeen 1968]

Storage:
- 90% loss of activity after 2 days, even when kept under frozen state; Mycobacterium tuberculosis [Allaudeen 1968]

References:
[Allaudeen 1968] Allaudeen, H.S.; Ramakrishnan, T. Biosynthesis of isoleucine and valine in Mycobacterium tuberculosis H37 Rv (1968), Arch. Biochem. Biophys., 125, 199-209.